Text mining of the figure suggests these Homo sapiens genes: MLX, MYC, CLOCK, BMAL1

Caption: Several reports implicate a transcriptional competition between several members of the MYC superfamily with the circadian clock. MYC/MIZ are involved in regulating cell proliferation and nutrient utilization of glucose and glutamine by repressing the circadian clock [, , ]. Also, the circadian repressor CRY2 has been reported to promote MYC degradation through the FBXL3-containing E3 ligase []. The MondoA/MLX transcriptional pathway is involved in nutrient sensing and downstream regulation of lipogenesis and glutaminolysis in different cancer types []. To date, the direct connection between the circadian clock and the nutrient sensing arm of MondoA remains to be defined. The consequences of this transcriptional competition between CLOCK:BMAL1 and the MYC superfamily result in regulation of gene expression programs involved in controlling the cell cycle, proliferation, and cellular metabolism.
Paper: Circadian Clocks and Cancer: Time-Keeping Governs Cellular Metabolism. Amandine Verlande, et al. Trends Endocrinol Metab. 2019 Jul;30(7):445-458. PMC6679985, F3
Pathway figure: Circadian Clocks and Cancer: Time-Keeping Governs Cellular Metabolism
